# Dyskinesia, Drug-Induced
Organism: Homo sapiens
Source: DisGeNet, disease

Members (15):
1. CAT, CCK, DRD1, DRD2, DRD3, FOSB, GAD1, GCH1, GDNF, HOMER1, PDYN, PENK, RASGRF1, RGS9, TH